SynGO synapse annotation of Plk2
Organism: Rattus norvegicus
Type: Gene Ontology causal activity model
Rationale: Figure 1-3: in COS-7 cells, SNK (PLK2) interacts with, and can degrate, postsynaptic protein SPAR (SIPA1L1). Further, SNK inhibits SPAR-mediated reorganization of actin cytoskeleton. Figure 4: immunofluorescence stainings in cultured hippocampal neurons showed overexpressed SNK is localized to dendritic spines and induces loss of SPAR, PSD-95 (DLG4), and Bassoon (BSN). Figure 5: overexpressed SNK induces loss of dendritic spines and increased filopodia in cultured hippocampal neurons. Figure 6: Synaptic activity induces endogenous SNK and leads to loss of SPAR and PSD-95.. Experimental description: M&M: "Primary hippocampal neurons were prepared as described (1)." PMID:11502259 --> "For spine morphology studies, hippocampal primary neuronal cultures prepared from embryonic day (E) 18-19 rat embryos were plated at high density"
Gene products: Plk2

Annotated activities:
1. activity of Plk2 [PMID 14576440]
   occurs in: postsynapse [PMID 14576440]